Possible Homo sapiens genes, matched automatically to the figure's text: DHX9, GAL, ATP5PO, IRF6

Caption: Truncating LPS can efficiently improve the PHB production in E. coli. a The structure of LPS and the genes relevant to the polysaccharides portion of LPS. The enzymes in red are encoded by core cluster, and enzymes in gray are encoded by O-antigen cluster. b The mechanism analysis for the improved PHB accumulation by truncating LPS in E. coli. EMP: Entner–Doudoroff pathway; TCA: Tricarboxylic acid cycle; PP: Pentose Phosphate; GLC: Glucose; G6P: Glucose-6-phosphate; 3PG: 3-phosphoglycerate; PEP: phosphoenol pyruvate; PHB: poly-3-hydroxybutyrate. The key factors are highlighted with blue color for improving PHB production
Paper: Insights into the structure of Escherichia coli outer membrane as the target for engineering microbial cell factories. Jianli Wang, et al. Microb Cell Fact. 2021;20:73. PMC7980664, F7
Pathway figure: Truncating LPS can efficiently improve the PHB production in E
